Kinetic measurements of one enzymatic reaction
Staphylococcus aureus: 4,4'-diapophytoene desaturase (EC 1.3.8.2), crtN (O07855). Source: 4,4'-diapophytoene desaturase: catalytic properties of an enzyme from the C(30) carotenoid pathway of Staphylococcus aureus (PMID 10498735).
  forward direction; recombinant; Km(4,4'-Diapophytoene) 4.9e-05 M

Reaction: FAD + 4,4'-Diapophytoene <-> FADH2 + 4,4'-Diaphytofluene (SABIO-RK)
MetaNetX Reaction: MNXR131705